Curated chemical-gene interactions, Comparative Toxicogenomics Database
Organism: Homo sapiens

The compound results in decreased phosphorylation of protein:
- AKT1 (PMID 16236484)

Interactions in context:
- the compound inhibits the reaction [tricarbonyldichlororuthenium (II) dimer results in increased phosphorylation of FOXO1 protein] (PMID 26385185)
- the compound inhibits the reaction [tricarbonyldichlororuthenium (II) dimer results in increased expression of HMOX1 protein] (PMID 26385185)
- [Arsenic Trioxide co-treated with the compound] results in decreased activity of MAPK1 protein (PMID 17050201)
- [Arsenic Trioxide co-treated with the compound] results in decreased activity of MAPK3 protein (PMID 17050201)
- the compound inhibits the reaction [tricarbonyldichlororuthenium (II) dimer results in increased phosphorylation of MAPK8 protein] (PMID 26385185)
- the compound inhibits the reaction [tricarbonyldichlororuthenium (II) dimer results in increased phosphorylation of MAPK9 protein] (PMID 26385185)
- the compound inhibits the reaction [tricarbonyldichlororuthenium (II) dimer results in increased phosphorylation of PDGFRA protein] (PMID 26385185)
- the compound inhibits the reaction [Leukotriene D4 results in increased phosphorylation of and results in increased activity of PDGFRB protein] (PMID 12223454)
- the compound inhibits the reaction [tricarbonyldichlororuthenium (II) dimer results in increased phosphorylation of SP1 protein] (PMID 26385185)

Effects on cell and tissue processes:
- the compound inhibits the reaction [tricarbonyldichlororuthenium (II) dimer results in increased activation of protein kinase B activity], in Myocytes, Cardiac, Cells, Cultured (PMID 26385185)
- the compound inhibits the reaction [tricarbonyldichlororuthenium (II) dimer results in increased positive regulation of p38MAPK cascade], in Myocytes, Cardiac, Cells, Cultured (PMID 26385185)

Compound: 6,7-dimethoxy-3-phenylquinoxaline (MeSH C106250)
